Glycogen and sucrose metabolism in an organism that the file does not name
Subsystem of OptFlux repository model iCyh755, a genome-scale metabolic model of an organism that the file does not name. It holds 1 reaction and 1 gene.
The model file names no subsystems; reactions are grouped by the subsystem or pathway that their identifiers have in BiGG, VMH, KEGG or MetaCyc, so a group may be only a fragment of its pathway.

1. Cellulose synthase (CELLSYN), EC 2.4.1.12
   UDP-glucose -> H+ + UDP + Cellulose  (cytosol)
   Genes: Cyan8802_2949